Organism: Clostridium perfringens (strain SM101 / Type A)

Sub-pathway: L-seryl-tRNA(Sec) from L-serine and tRNA(Sec)
Step 1 of 1: Serine--tRNA ligase, gene serS (CPR_0014), UniProt Q0SWW9, EC 6.1.1.11
  tRNA(Ser) + L-serine + ATP = L-seryl-tRNA(Ser) + AMP + diphosphate + H(+) [RHEA:12292]
  tRNA(Sec) + L-serine + ATP = L-seryl-tRNA(Sec) + AMP + diphosphate + H(+) [RHEA:42580]
  Location: Cytoplasm
  Evidence for the pathway: by sequence model

Sub-pathway: selenocysteinyl-tRNA(Sec) from L-seryl-tRNA(Sec) (bacterial route)
Step 1 of 1: L-seryl-tRNA(Sec) selenium transferase, gene selA (CPR_2085), UniProt Q0SR63, EC 2.9.1.1
  L-seryl-tRNA(Sec) + selenophosphate + H(+) = L-selenocysteinyl-tRNA(Sec) + phosphate [RHEA:22728]
  Cofactors: pyridoxal 5'-phosphate
  Location: Cytoplasm
  Function: Converts seryl-tRNA(Sec) to selenocysteinyl-tRNA(Sec) required for selenoprotein biosynthesis.
  Evidence for the pathway: by sequence model

Pathway: selenocysteinyl-tRNA(Sec) biosynthesis (aminoacyl-trna biosynthesis) in Clostridium perfringens (strain SM101 / Type A).
